Angiotensin Maturation 5 (Mouse)
Organism: Mus musculus
Type: Gene Ontology causal activity model
This pathway describes the processing of angiotensinogen -> angiotensin I -> angiotensin II -> angiotensin III -> angiotensin IV.
wasDerivedFrom: gomodel:R-HSA-2022377 [IRI]

Activities:
1. gene expression
   output: Agt

2. aspartic-type endopeptidase activity, enabled by Ren1 [direct assay: PMID 6337154]
   water + Agt => angiotensin I dizwitterion
   occurs in: extracellular region [PMID 10318840]
   part of: angiotensin maturation [PMID 6337154]

3. metallocarboxypeptidase activity, enabled by Ace [direct assay: PMID 18158355]
   angiotensin I dizwitterion => angiotensin II
   occurs in: extracellular region [PMID 18158355]
   part of: angiotensin maturation [PMID 18158355]

4. metallopeptidase activity, enabled by Enpep [direct assay, mutant phenotype: PMID 16889841, PMID 19228697]
   angiotensin II => Agt
   occurs in: external side of plasma membrane [PMID 16889841]
   part of: angiotensin maturation [PMID 16889841, PMID 19228697]

5. metallopeptidase activity, enabled by Anpep [mutant phenotype: PMID 8876246]
   Agt => Agt
   occurs in: external side of plasma membrane [PMID 21708977]
   part of: angiotensin maturation [PMID 8876246]

Gene products: Ace, Agt, Anpep, Enpep, Ren1